Anabaenopeptilide 90B (cpd11333) in ModelSEED biochemistry

formula C45H61ClN8O14, charge 0, mass 972.0; SMILES CC[C@H](C)[C@@H]1NC(=O)[C@H](Cc2ccc(O)c(Cl)c2)N(C)C(=O)[C@H]([C@@H](C)O)N2C(=O)C(CCC2O)NC(=O)[C@H](CCc2ccc(O)cc2)NC(=O)[C@@H](NC(=O)[C@@H](CCC(N)=O)NC=O)[C@@H](C)OC1=O; InChIKey HVJQTJPQRUVUKC-KWUULNTLSA-N

KEGG C15692; MetaCyc CPD-10368

Formed in:
- H2O [inside] + ATP [inside] + Anabaenopeptilide 90B [outside] => ADP [inside] + Phosphate [inside] + H+ [inside] + Anabaenopeptilide 90B [inside] (rxn18591, EC 3.6.3.23)